Prtn3 (MGI:MGI:893580)
GO-CAM causal activity model. Organism: Mus musculus.

Annotated activities:
- Prtn3 has protein binding; input Irf8 [PMID 25331958]